A lipid-related gene of Arabidopsis thaliana (LIPID MAPS Proteome Database).

EC Number: 3.1.1.-
Similarity: Belongs to the 'GDSL' lipolytic enzyme family. {ECO:0000305}.
Subcellular Location: Secreted {ECO:0000305}.
BioCyc pathways: triacylglycerol degradation
GO function: lipase activity (IEA)
GO process: lipid catabolic process (IEA)
GO component: extracellular region (IEA)
Domains: Lipase, GDSL; Lipase, GDSL, active site

Together, these records describe AT1G75890, GDSL esterase/lipase EXL2 (Arabidopsis thaliana).